A compound

[Properties]
- Formula: C73H121N3O16P2
- Exact mass: 1357.8222
- Mol weight: 1358.70

[Reactions]
- UDP-N-acetyl-D-galactosamine + N,N'-Diacetyl-alpha-D-bacillosaminyldiphospho-tritrans,heptacis-undecaprenol <=> UDP + this compound (R10188, EC 2.4.1.290)

[Classification]
- Lipids > PR  Prenol lipids > PR03 Polyprenols > PR0303 Bactoprenol diphosphates

The compound described above: N-Acetyl-D-galactosaminyl-alpha-(1->3)-N,N'-diacetyl-alpha-D-bacillosaminyldiphospho-tritrans,heptacis-undecaprenol
KEGG compound C20427

[Cross-references]
- PubChem: 163312164
